Propanoate metabolism
Mus musculus, MitoCarta3.0 (Rath et al. 2021, PMID:33174596)

Parent terms: is a Carbohydrate metabolism

Members (4):
- Mcee (methylmalonyl CoA epimerase): (matrix)
- Pccb (propionyl Coenzyme A carboxylase, beta polypeptide): (matrix)
- Pcca (propionyl-Coenzyme A carboxylase, alpha polypeptide): (matrix)
- Mmut (methylmalonyl-Coenzyme A mutase): (matrix)
